Curated chemical-gene interactions, Comparative Toxicogenomics Database
Organism: Sus scrofa

The compound results in increased expression of mRNA:
- ESR1, ESR2 (PMID 19617652)

The compound results in increased expression of protein:
- ESR2 (PMID 19617652)

Interactions in context:
- the compound inhibits the reaction [LHB protein results in increased abundance of Progesterone] (PMID 19617652)
- the compound inhibits the reaction [SLCO1A2 protein results in increased uptake of Chlortetracycline] (PMID 31287969)
- the compound inhibits the reaction [SLCO1A2 protein results in increased uptake of estrone sulfate] (PMID 31287969)
- the compound inhibits the reaction [SLCO1A2 protein results in increased uptake of Penicillins] (PMID 31287969)
- the compound inhibits the reaction [SLCO1A2 protein results in increased uptake of Taurocholic Acid] (PMID 31287969)

Compound: daidzein (MeSH C004742)
